Increased, Thyroxine (T4) in serum
Key event 1828, AOP-Wiki

Level of organisation: Organ
Upstream events: Increased, Thyroid-stimulating hormone (TSH)
Downstream events: Altered, Amphibian metamorphosis; Altered, Thyroid hormone-dependent gene expression
Taxa (evidence): African clawed frog

Part of:
- Type II iodothyronine deiodinase (DIO2) inhibition leading to altered amphibian metamorphosis (AOP 190, as key event)